Sav1 (MGI:MGI:1927144)
GO-CAM causal activity model. Organism: Mus musculus.

Annotated activities:
- Sav1 acts causally upstream of or within keratinocyte differentiation (results in acquisition of features of keratinocyte) [PMID 18369314]
- Sav1 acts causally upstream of or within regulation of organ growth [PMID 21512031]
- Sav1 acts causally upstream of or within protein stabilization [GO_REF:0000008]
- Sav1 acts causally upstream of or within regulation of stem cell population maintenance (occurs in skin) [PMID 18369314]
- Sav1 acts causally upstream of or within negative regulation of epithelial cell proliferation (occurs in gut) [PMID 18369314]
- Sav1 acts causally upstream of or within positive regulation of fat cell differentiation [PMID 22292086]
- Sav1 acts causally upstream of or within positive regulation of apoptotic process (occurs in skin) [PMID 18369314]
- Sav1 acts causally upstream of or within negative regulation of epithelial cell proliferation (occurs in skin) [PMID 18369314]
- Sav1 acts causally upstream of or within hippo signaling (occurs in keratinocyte) [PMID 18369314]
- Sav1 acts causally upstream of or within hippo signaling (occurs in primitive ventricle cardiac muscle) [PMID 21512031]
- Sav1 acts causally upstream of or within intestinal epithelial cell differentiation (occurs in gut; results in acquisition of features of epithelial cell) [PMID 18369314]
- Sav1 acts causally upstream of or within lung epithelial cell differentiation (occurs in lung; results in acquisition of features of epithelial cell of lung) [PMID 18369314]
- Sav1 acts causally upstream of or within hair follicle development (results in development of hair follicle) [PMID 18369314]
- Sav1 acts causally upstream of or within negative regulation of cardiac muscle cell proliferation [PMID 21512031]
- Sav1 acts causally upstream of or within ventricular septum morphogenesis [PMID 21512031]
- Sav1 acts causally upstream of or within hippo signaling (occurs in outflow tract) [PMID 21512031]
- Sav1 has protein binding; input Pparg [PMID 22292086]
- Sav1 has transcription regulator activator activity [GO_REF:0000008]